Imatinib-resistant KIT mutants

Organism: Homo sapiens
Source: Reactome R-HSA-9669917

Imatinib is approved for treatment of cancers carrying primary mutations in the KIT receptor. Imatinib binds and inhibits the inactive state of the receptor, including the conformation promoted by exon 11 mutations that relieve the auto-inhibition of the WT protein. Resistance to imatinib arises due to the polyclonal expansion of subpopulations bearing secondary KIT mutations in the ATP binding pocket or the activation loop of the protein (Serrano et al, 2019; reviewed in Roskoski, 2018; Klug et al, 2018; Corless et al, 2011).
References, PMID: 22089421, 30792533, 29704617, 29964125

Part of: Drug resistance of KIT mutants

Steps:

1. Imatinib-resistant KIT mutants do not bind imatinib
Failed reaction: it does not take place, and no products form. Normal inputs: imatinib resistant KIT mutants [plasma membrane] + imatinib [cytosol]
Although most exon 11 mutations in the KIT receptor are senstive to inhibition with imatinib, many secondary mutations confer resistance to the drug. These mutations, which generally occur in exon 13 and 14, encoding the ATP-binding pocket or exon 17 and 18, encoding the activation loop, favor the active form of the receptor and are resistant to imatinib (Frost et al, 2002; Ma et al, 2002; Chen et al, 2004; Foster et al, 2004;Tamborini et al, 2006; Gajiwala et al, 2008; Maclean et al, 2008; Garner et al, 2014; Serrano et al, 2017; Serrano et al, 2019; reviewed in Roskoski et al, 2018; Napolitano and Vincenzi, 2019; Klug et al, 2018; Corless et al, 2011).
Where:
  imatinib resistant KIT mutants = any of c-KIT {L-alanine 829 mutated}, c-KIT {L-aspartic acid 816 mutated}, c-KIT {L-aspartic acid 820 mutated}, c-KIT {L-threonine 670 mutated}, c-KIT {L-valine 654 mutated}
  imatinib = imatinib [Guide to Pharmacology:5687]
References, PMID: 22089421, 25239608, 29704617, 28478525, 12481435, 17363509, 15363456, 15342366, 30792533, 19164557, 30792534, 16751810, 16373716, 29964125

Participating genes (1): KIT